YvbF/YvaV regulon
Bacillus amyloliquefaciens FZB42, RegPrecise 3

Biological process: Osmotic stress response
Regulator family: MarR
Regulator locus tag: RBAM_031060, RBAM_031110
Regulog: YvbF/YvaV - Bacillales
Regulator type: Transcription factor
Regulation mode: repressor
Size: 10 genes in 4 operons
Method: comparative genomics reconstruction; positions are relative to the first gene's start codon

Regulated operons:
Operon opuCA-opuCB-opuCC-opuCD
  Site: TAAACTTTTTAATTTACAAAGTTTA at -111 (score 7.8)
  opuCA (RBAM_031050): Osmotically activated L-carnitine/crotonobetaine/gamma-butyrobetaine/choline-O-sulphate/ectoine/choline ABC transporter, ATP-binding protein OpuCA
  opuCB (RBAM_031040): Osmotically activated L-carnitine/crotonobetaine/gamma-butyrobetaine/choline-O-sulphate/ectoine/choline ABC transporter, permease protein OpuCB
  opuCC (RBAM_031030): Osmotically activated L-carnitine/crotonobetaine/gamma-butyrobetaine/choline-O-sulphate/ectoine/choline ABC transporter, substrate-binding protein
  opuCD (RBAM_031020): Osmotically activated L-carnitine/crotonobetaine/gamma-butyrobetaine/choline-O-sulphate/ectoine/choline ABC transporter, permease protein OpuCD
Operon yvbF
  Site: TGAAATTTGTAAAATAAAAAGTTTA at -201 (score 7)
  yvbF (RBAM_031110): Transcriptional regulator of choline transport, MarR family
Operon yvaV
  Site: TAAACTTTGTAAATTAAAAAGTTTA at -199 (score 7.8)
  yvaV (RBAM_031060): Transcriptional regulator of choline transport, MarR family
Operon opuBA-opuBB-opuBC-opuBD
  Site: TAAACTTTTTAATTTACAAAGTTTA at -111 (score 7.8)
  opuBA (RBAM_031050): Osmotically activated choline ABC transporter, ATP-binding protein OpuBA
  opuBB (RBAM_031040): Osmotically activated choline ABC transporter, permease protein OpuBB
  opuBC (RBAM_031030): Osmotically activated choline ABC transporter, substrate-binding protein OpuBC
  opuBD (RBAM_031020): Osmotically activated choline ABC transporter, permease protein OpuBB
